A compound

## Properties
* Formula: C25H27N9O8S2
* Exact mass: 645.1424
* Mol weight: 645.67

Name of this compound: Cefoperazone
KEGG compound C06883

## Comment
* Same as: D07645

## Cross-references
* CAS: 62893-19-0
* PubChem: 9100
* ChEBI: 184853 3493
* NIKKAJI: J19.295C
